Pentose and glucuronate interconversion in Shouchella clausii (strain KSM-K16) (Alkalihalobacillus clausii)

Class: Carbohydrate metabolism

Member: Uronate isomerase, gene uxaC (ABC0995), UniProt Q5WJC1, EC 5.3.1.12
  D-glucuronate = D-fructuronate [RHEA:13049]
  aldehydo-D-galacturonate = keto-D-tagaturonate [RHEA:27702]
  Evidence for the pathway: by sequence model
Member: Mannonate dehydratase, gene uxuA (ABC0631), UniProt Q5WKD5, EC 4.2.1.8
  D-mannonate = 2-dehydro-3-deoxy-D-gluconate + H2O [RHEA:20097]
  Cofactors: Fe(2+), Mn(2+)
  Function: Catalyzes the dehydration of D-mannonate.
  Evidence for the pathway: by sequence model
